# SH3GL2
Type: protein
Organism: Homo sapiens
Identifier: Q99962
Protein name: Endophilin-A1

Curated causal relations that act on it:
- LRRK2 (Leucine-rich repeat serine/threonine-protein kinase 2) down-regulates SH3GL2 by phosphorylation at Ser75 (LSMINTMsKIRGQEK).
  Evidence (PMID 22998870; Homo sapiens): We show that lrrk2 affects synaptic endocytosis by phosphorylating endophilin-a1 at s75.
  Evidence (PMID 22998870; Homo sapiens): We show that lrrk2 affects synaptic endocytosis by phosphorylating endoa at s75, a residue in the bar domain / our work uncovers a regulatory mechanism that indicates that reduced lrrk2 kinase activity facilitates endoa membrane association, while increased kinase activity inhibits membrane association.
- ROCK2 (Rho-associated protein kinase 2) down-regulates SH3GL2 by phosphorylation at Thr14 (KKQFHKAtQKVSEKV).
  Evidence (PMID 16164598; Homo sapiens): We identified the phosphorylation site of endophilin a1 at thr-14 endophilin t14d inhibited egf receptor internalization. Furthermore, phosphorylation of endophilin by rho-kinase inhibited the binding to cin85.